Reaction: a 1,2-diacyl-sn-glycero-3-phospho-(1D-myo-inositol 4-phosphate) + H(+) + ADP = a 1,2-diacyl-sn-glycero-3-phospho-(1D-myo-inositol) + ATP
Mass and charge balanced.

The same reaction in each source database:
- Rhea: a 1,2-diacyl-sn-glycero-3-phospho-(1D-myo-inositol) + ATP = a 1,2-diacyl-sn-glycero-3-phospho-(1D-myo-inositol 4-phosphate) + ADP + H(+)

Names: 1-phosphatidylinositol 4-kinase
EC numbers: 2.7.1.67 (1-phosphatidylinositol 4-kinase)
Source identifiers: Rhea 19877
MetaNetX MNXR166054
